BioModels MODEL2937159804: Shimoni2009_EscherichiaColi_SOS

Publication: PMID 19424504


Species
- bLexA: initial 0
- mLexA: initial 0
- LexA: initial 0
- bRecA: initial 0
- mRecA: initial 0
- RecA: initial 0
- fluxL: initial 1; fixed
- fluxR: initial 1; fixed
- degradation: initial 0; fixed

Reactions
1. mRecATranscription: fluxR => mRecA
   modifier: bRecA
   rate = g_mR * fluxR * (1 - bRecA)
2. RecATranslation: fluxR => RecA
   modifier: mRecA (raises the rate)
   rate = g_R * fluxR * mRecA
3. mLexATranscription: fluxL => mLexA
   modifier: bLexA
   rate = g_mL * fluxL * (1 - bLexA)
4. LexATranslation: fluxL => LexA
   modifier: mLexA (raises the rate)
   rate = g_L * fluxL * mLexA
5. LexABindingAuto: LexA => bLexA
   rate = c_L * LexA * (1 - bLexA)
6. LexAUnbindingAuto: bLexA => LexA
   rate = LexAUnbindingAuto_k * bLexA
7. LexABindingRecAPromoter: LexA => bRecA
   rate = c_R * LexA * (1 - bRecA)
8. LexAUnbindingRecAPromoter: bRecA => LexA
   rate = LexAUnbindingRecAPromoter_k * bRecA
9. J9: degradation => degradation
   rate = J9_k * degradation
10. LexAAutoCleavage: LexA => degradation
   modifier: RecA (raises the rate)
   rate = J10_k * LexA * RecA
11. RecADegradation: RecA => degradation
   rate = RecADegradation_k * RecA
12. mRecADegradation: mRecA => degradation
   rate = mRecADegradation_k * mRecA
13. mLexADegradation: mLexA => degradation
   rate = mLexADegradation_k * mLexA
14. LexADegradation: LexA => degradation
   rate = LexADegradation_k * LexA

Parameters
J9_k = 0.1; J10_k = 0.05; g_mR = 0.05; mRecADegradation_k = 0.02; g_mL = 0.03; mLexADegradation_k = 0.003; g_L = 0.1; LexADegradation_k = 0.002; g_R = 0.04; RecADegradation_k = 0.02; LexAUnbindingAuto_k = 0.01; LexAUnbindingRecAPromoter_k = 0.04
c_R = 0.02; c_L = 0.01